TERF2IP: innate immunity interactions
Curated in InnateDB. Organism: Homo sapiens.

Ubiquitination reaction involving TERF2IP and UBB (ubiquitination reaction). ubiquitinase assay, T cell, T-lymphocyte cell line, PMID 24816145